UDP-2-deoxy-2-acetamido-3-dehydro-alpha-D-glucopyranose (cpd32314) in ModelSEED biochemistry

formula C17H23N3O17P2, charge -2, mass 603.326; SMILES CC(=O)N[C@@H]1C(=O)[C@H](O)[C@@H](CO)O[C@@H]1OP(=O)([O-])OP(=O)([O-])OC[C@H]1O[C@@H](n2ccc(=O)[nH]c2=O)[C@H](O)[C@@H]1O; InChIKey OYJZKJWFDYJVEF-OOOKLUETSA-L

Synonyms: UDP-2-acetamido-3-dehydro-2-deoxy-alpha-D-glucopyranose; UDP-N-acetyl-3-dehydro-alpha-D-glucosamine

MetaCyc CPD-16854; ChEBI 78981

Formed in:
- NAD + UDP-N-acetylglucosamine <=> NADH + H+ + UDP-2-deoxy-2-acetamido-3-dehydro-alpha-D-glucopyranose (rxn45817, EC 1.1.1.374)
- 2-Oxoglutarate + UDP-2-acetamido-3-amino-2,3-dideoxy-alpha-D-glucopyranose <=> L-Glutamate + UDP-2-deoxy-2-acetamido-3-dehydro-alpha-D-glucopyranose (rxn60535)